betanidin degradation

Source: MetaCyc pathway diagram

Processes:
1. betanidin + hydrogen peroxide => betanidin quinone + 2 H2O
   catalysed by: betanidin peroxidase

Identifier: PWY-5461
